EC 1.14.11.67: [histone H3]-trimethyl-L-lysine4 demethylase (BRENDA) (part 3 of 6)
Reaction: a [histone H3]-N6,N6,N6-trimethyl-L-lysine4 + 3 2-oxoglutarate + 3 O2 = a [histone H3]-L-lysine4 + 3 succinate + 3 formaldehyde + 3 CO2

Inhibitors (-) (continued):
- K+ (strong inhibition at 50 mM); Arabidopsis thaliana [Spedaletti 2008a, Spedaletti 2008b]
- KDOAM-25; Homo sapiens [Horton 2018]
- KDOAM-25 (inhibits KDM5 enzymes in vitro with IC50 below 100 nM. In MCF-7 cells, it induces an increase of H3K4me3 levels at 0.03-1 microM. The compound does not show any significant effect on cell cycle); Homo sapiens [Pippa 2019]
- lithium 2-(((furan-2-ylmethyl)amino)methyl)isonicotinate; Homo sapiens [Bavetsias 2016]
- lithium 2-((benzylamino)methyl)isonicotinate; Homo sapiens [Bavetsias 2016]
- Mg2+ (75% inhibition at 50 mM); Arabidopsis thaliana [Spedaletti 2008a, Spedaletti 2008b]
- N-[2-(pyridin-2-yl)-6-(1,2,4,5-tetrahydro-3H-3-benzazepin-3-yl)pyrimidin-4-yl]-beta-alanine (GSK-J1); Homo sapiens [Horton 2018]
- NURF-1 (an H3K4me3-binding protein and member of the chromatin-remodeling complex NURF, is required for promoting aberrant wsp-1 transcription in rbr-2 mutants and its ablation restores wild-type expression of wsp-1 and axon guidance); Caenorhabditis elegans [Mariani 2016]
- Pargyline; Homo sapiens [El Mansouri 2014]
- pyrido[3,4-d]pyrimidin-4(3H)-one; Homo sapiens [Bavetsias 2016]
- tranylcypromine; Homo sapiens [El Mansouri 2014]

IC50:
- 0.000007 mM for 2-(((2-((2-(dimethylamino)ethyl)(ethyl)amino)-2-oxoethyl)amino)methyl)isonicotinic acid (pH and temperature not specified in the publication); Homo sapiens [Tumber 2017]
- 0.000019 mM for 2-(((2-((2-(dimethylamino)ethyl)(ethyl)amino)-2-oxoethyl)amino)methyl)isonicotinamide (pH and temperature not specified in the publication); Homo sapiens [Tumber 2017]
- 0.000024 mM for 1-(4-methoxyphenyl)-N-(2-methyl-2-morpholinopropyl)-3-phenyl-1H-pyrazole-4-carboxamide (pH 7.5, temperature not specified in the publication); Homo sapiens [Zhao 2020]
- 0.000048 mM for ethyl 2-(((2-((2-(dimethylamino)ethyl)(ethyl)amino)-2-oxoethyl)amino)methyl)isonicotinate (pH and temperature not specified in the publication); Homo sapiens [Tumber 2017]
- 0.000069 mM for 2-(((2-((2-(dimethylamino)ethyl)(ethyl)amino)-2-oxoethyl)amino)methyl)isonicotinamide (pH and temperature not specified in the publication); Homo sapiens [Tumber 2017]
- 0.000071 mM for 2-(((2-((2-(dimethylamino)ethyl)(ethyl)amino)-2-oxoethyl)amino)methyl)isonicotinamide (pH and temperature not specified in the publication); Homo sapiens [Tumber 2017]
- 0.000073 mM for (3-phenyl-1-(p-tolyl)-1H-pyrazol-4-yl)(4-(2-(pyrrolidin-1-yl) ethyl)piperazin-1-yl) methanone (pH 7.5, temperature not specified in the publication); Homo sapiens [Zhao 2020]
- 0.000093 mM for 1-(2-methoxyphenyl)-N-(2-methyl-2-morpholinopropyl)-3-phenyl-1H-pyrazole-4-carboxamide (pH 7.5, temperature not specified in the publication); Homo sapiens [Zhao 2020]
- 0.000098 mM for 2-(((2-((2-(dimethylamino)ethyl)(ethyl)amino)-2-oxoethyl)amino)methyl)-N-ethylisonicotinamide (pH and temperature not specified in the publication); Homo sapiens [Tumber 2017]
- 0.00022 mM for (E)-2-((3-(4-(dimethylamino)but-2-enamido)-phenyl)(2-(piperidin-1-yl)ethoxy)methyl)thieno[3,2-b]pyridine-7-carboxylic acid (pH and temperature not specified in the publication); Homo sapiens [Horton 2018]
- 0.00027 mM for 2-(((2-((2-(dimethylamino)ethyl)(ethyl)amino)-2-oxoethyl)amino)methyl)-N-methylisonicotinamide (pH and temperature not specified in the publication); Homo sapiens [Tumber 2017]
- 0.00032 mM for 2-((2-chlorophenyl)(2-(1-methylpyrrolidin-2-yl)-ethoxy)methyl)thieno[3,2-b]pyridine-7-carboxylic acid (pH and temperature not specified in the publication); Homo sapiens [Horton 2018]
- 0.00049 mM for 2-((3-aminophenyl)(2-(piperidin-1-yl)ethoxy)methyl)thieno[3,2-b]-pyridine-7-carboxylic acid (pH and temperature not specified in the publication); Homo sapiens [Horton 2018]
- 0.00098 mM for 2-(piperazin-1-ylmethyl)isonicotinic acid (pH and temperature not specified in the publication); Homo sapiens [Tumber 2017]
- 0.071 mM for 3-((6-(4-acryloyl-1,4-diazepan-1-yl)-2-(pyridin-2-yl)-pyrimidin-4-yl)amino)propanoic acid (pH and temperature not specified in the publication); Homo sapiens [Horton 2018]
- 0.083 mM for 3-((2-(pyridin-2-yl)-6-(4-(vinylsulfonyl)-1,4-diazepan-1-yl)pyrimidin-4-yl)amino)propanoic acid (pH and temperature not specified in the publication); Homo sapiens [Horton 2018]
- 0.11 mM for N-[2-(pyridin-2-yl)-6-(1,2,4,5-tetrahydro-3H-3-benzazepin-3-yl)pyrimidin-4-yl]-beta-alanine (pH and temperature not specified in the publication); Homo sapiens [Horton 2018]
- 50 mM for K+ (at pH 8.0 and 25°C); Arabidopsis thaliana [Spedaletti 2008a, Spedaletti 2008b]

KM:
- Kd values for H3K4me3 peptide with wild-type and mutant enzymes, overview; Homo sapiens [Lee 2008]
- Michaelis-Menten kinetics of wild-type and mutant enzymes; Homo sapiens [Horton 2016]
- 0.0089 mM for [histone H3]-N6-methyl-L-lysine4 (at pH 8.0 and 25°C); Arabidopsis thaliana [Spedaletti 2008a, Spedaletti 2008b]
- 0.009 mM for [histone H3 N-terminal 21mer mutant T3A] N6,N6,N6-trimethyl-L-lysine4 (pH not specified in the publication, temperature not specified in the publication); Homo sapiens [Petronikolou 2020]
- 0.0107 mM for [histone H3]-N6,N6-dimethyl-L-lysine4 (at pH 8.0 and 25°C); Arabidopsis thaliana [Spedaletti 2008a, Spedaletti 2008b]
- 0.0125 mM for [histone H3 N-terminal 21mer] N6,N6,N6-trimethyl-L-lysine4 (pH not specified in the publication, temperature not specified in the publication); Homo sapiens [Petronikolou 2020]
- 0.0128 mM for [histone H3]-N6,N6-dimethyl-L-lysine4 (in 10% (v/v) glycerol, at pH 8.0 and 25°C); Arabidopsis thaliana [Spedaletti 2008a, Spedaletti 2008b]
- 0.0147 mM for [histone H3 N-terminal 21mer mutant T6S] N6,N6,N6-trimethyl-L-lysine4 (pH not specified in the publication, temperature not specified in the publication); Homo sapiens [Petronikolou 2020]
- 0.0168 mM for [acetylated histone H3 21mer]-N6,N6,N6-trimethyl-L-lysine4 (in the presence of 0.038 mM unmodified histone H3 10mer peptide, at pH 7.5 and 25°C); Homo sapiens [Longbotham 2019]
- 0.0219 mM for [histone H3 N-terminal 21mer mutant K9A] N6,N6,N6-trimethyl-L-lysine4 (pH not specified in the publication, temperature not specified in the publication); Homo sapiens [Petronikolou 2020]
- 0.0394 mM for [histone H3 N-terminal 21mer mutant T6V] N6,N6,N6-trimethyl-L-lysine4 (pH not specified in the publication, temperature not specified in the publication); Homo sapiens [Petronikolou 2020]
- 0.0547 mM for [acetylated histone H3 21mer]-N6,N6-dimethyl-L-lysine4 (in the presence of 0.038 mM unmodified histone H3 10mer peptide, at pH 7.5 and 25°C); Homo sapiens [Longbotham 2019]
- 0.0551 mM for [histone H3 N-terminal 21mer mutant R8A] N6,N6,N6-trimethyl-L-lysine4 (pH not specified in the publication, temperature not specified in the publication); Homo sapiens [Petronikolou 2020]
- 0.0623 mM for [histone H3 N-terminal 18mer] N6,N6,N6-trimethyl-L-lysine4 (pH not specified in the publication, temperature not specified in the publication); Homo sapiens [Petronikolou 2020]
- 0.0955 mM for [acetylated histone H3 21mer]-N6,N6,N6-trimethyl-L-lysine4 (in the absence of unmodified histone H3 10mer peptide, at pH 7.5 and 25°C); Homo sapiens [Longbotham 2019]
- 0.0965 mM for [histone H3 N-terminal 21mer mutant T6A] N6,N6,N6-trimethyl-L-lysine4 (pH not specified in the publication, temperature not specified in the publication); Homo sapiens [Petronikolou 2020]
- 0.1536 mM for [histone H3 N-terminal 21mer mutant R2A] N6,N6,N6-trimethyl-L-lysine4 (pH not specified in the publication, temperature not specified in the publication); Homo sapiens [Petronikolou 2020]
- 0.229 mM for [acetylated histone H3 21mer]-N6,N6-dimethyl-L-lysine4 (in the absence of unmodified histone H3 10mer peptide, at pH 7.5 and 25°C); Homo sapiens [Longbotham 2019]
- 0.249 mM for [histone H3 N-terminal 18mer mutant K14ac/K18ac] N6,N6,N6-trimethyl-L-lysine4 (pH not specified in the publication, temperature not specified in the publication); Homo sapiens [Petronikolou 2020]
- 0.4152 mM for [histone H3 N-terminal 21mer mutant Q5A] N6,N6,N6-trimethyl-L-lysine4 (pH not specified in the publication, temperature not specified in the publication); Homo sapiens [Petronikolou 2020]
- 0.489 mM for [histone H3 N-terminal 13mer] N6,N6,N6-trimethyl-L-lysine4 (pH not specified in the publication, temperature not specified in the publication); Homo sapiens [Petronikolou 2020]
- 0.514 mM for [histone H3 N-terminal 18mer mutant K14A/R17A/K18A] N6,N6,N6-trimethyl-L-lysine4 (pH not specified in the publication, temperature not specified in the publication); Homo sapiens [Petronikolou 2020]

kcat:
- 0.0057 s-1 for [histone H3]-N6,N6-dimethyl-L-lysine4 (in 10% (v/v) glycerol, at pH 8.0 and 25°C); Arabidopsis thaliana [Spedaletti 2008a, Spedaletti 2008b]
- 0.0083 s-1 for [histone H3]-N6-methyl-L-lysine4 (at pH 8.0 and 25°C); Arabidopsis thaliana [Spedaletti 2008a, Spedaletti 2008b]
- 0.0113 s-1 for [histone H3]-N6,N6-dimethyl-L-lysine4 (at pH 8.0 and 25°C); Arabidopsis thaliana [Spedaletti 2008a, Spedaletti 2008b]
- 0.023 s-1 for [acetylated histone H3 21mer]-N6,N6-dimethyl-L-lysine4 (in the absence of unmodified histone H3 10mer peptide, at pH 7.5 and 25°C); Homo sapiens [Longbotham 2019]
- 0.023 s-1 for [acetylated histone H3 21mer]-N6,N6-dimethyl-L-lysine4 (in the presence of 0.038 mM unmodified histone H3 10mer peptide, at pH 7.5 and 25°C); Homo sapiens [Longbotham 2019]
- 0.041 s-1 for [acetylated histone H3 21mer]-N6,N6,N6-trimethyl-L-lysine4 (in the presence of 0.038 mM unmodified histone H3 10mer peptide, at pH 7.5 and 25°C); Homo sapiens [Longbotham 2019]
- 0.047 s-1 for [acetylated histone H3 21mer]-N6,N6,N6-trimethyl-L-lysine4 (in the absence of unmodified histone H3 10mer peptide, at pH 7.5 and 25°C); Homo sapiens [Longbotham 2019]
- 0.05 s-1 for [histone H3 N-terminal 21mer mutant T6V] N6,N6,N6-trimethyl-L-lysine4 (pH not specified in the publication, temperature not specified in the publication); Homo sapiens [Petronikolou 2020]
- 0.052 s-1 for [histone H3 N-terminal 21mer] N6,N6,N6-trimethyl-L-lysine4 (pH not specified in the publication, temperature not specified in the publication); Homo sapiens [Petronikolou 2020]
- 0.054 s-1 for [histone H3 N-terminal 21mer mutant R8A] N6,N6,N6-trimethyl-L-lysine4 (pH not specified in the publication, temperature not specified in the publication); Homo sapiens [Petronikolou 2020]
- 0.056 s-1 for [histone H3 N-terminal 21mer mutant Q5A] N6,N6,N6-trimethyl-L-lysine4 (pH not specified in the publication, temperature not specified in the publication); Homo sapiens [Petronikolou 2020]
- 0.056 s-1 for [histone H3 N-terminal 21mer mutant T3A] N6,N6,N6-trimethyl-L-lysine4 (pH not specified in the publication, temperature not specified in the publication); Homo sapiens [Petronikolou 2020]
- 0.061 s-1 for [histone H3 N-terminal 21mer mutant K9A] N6,N6,N6-trimethyl-L-lysine4 (pH not specified in the publication, temperature not specified in the publication); Homo sapiens [Petronikolou 2020]
- 0.069 s-1 for [histone H3 N-terminal 21mer mutant R2A] N6,N6,N6-trimethyl-L-lysine4 (pH not specified in the publication, temperature not specified in the publication); Homo sapiens [Petronikolou 2020]
- 0.07 s-1 for [histone H3 N-terminal 21mer mutant T6S] N6,N6,N6-trimethyl-L-lysine4 (pH not specified in the publication, temperature not specified in the publication); Homo sapiens [Petronikolou 2020]
- 0.075 s-1 for [histone H3 N-terminal 21mer mutant T6A] N6,N6,N6-trimethyl-L-lysine4 (pH not specified in the publication, temperature not specified in the publication); Homo sapiens [Petronikolou 2020]
- 0.078 s-1 for [histone H3 N-terminal 18mer] N6,N6,N6-trimethyl-L-lysine4 (pH not specified in the publication, temperature not specified in the publication); Homo sapiens [Petronikolou 2020]
- 0.101 s-1 for [histone H3 N-terminal 18mer mutant K14ac/K18ac] N6,N6,N6-trimethyl-L-lysine4 (pH not specified in the publication, temperature not specified in the publication); Homo sapiens [Petronikolou 2020]
- 0.108 s-1 for [histone H3 N-terminal 18mer mutant K14A/R17A/K18A] N6,N6,N6-trimethyl-L-lysine4 (pH not specified in the publication, temperature not specified in the publication); Homo sapiens [Petronikolou 2020]
- 0.111 s-1 for [histone H3 N-terminal 13mer] N6,N6,N6-trimethyl-L-lysine4 (pH not specified in the publication, temperature not specified in the publication); Homo sapiens [Petronikolou 2020]

kcat/KM:
- 0.098 mM-1 s-1 for [acetylated histone H3 21mer]-N6,N6-dimethyl-L-lysine4 (in the absence of unmodified histone H3 10mer peptide, at pH 7.5 and 25°C); Homo sapiens [Longbotham 2019]
- 0.134 mM-1 s-1 for [histone H3 N-terminal 21mer mutant Q5A] N6,N6,N6-trimethyl-L-lysine4 (pH not specified in the publication, temperature not specified in the publication); Homo sapiens [Petronikolou 2020]
- 0.211 mM-1 s-1 for [histone H3 N-terminal 18mer mutant K14A/R17A/K18A] N6,N6,N6-trimethyl-L-lysine4 (pH not specified in the publication, temperature not specified in the publication); Homo sapiens [Petronikolou 2020]
- 0.228 mM-1 s-1 for [histone H3 N-terminal 13mer] N6,N6,N6-trimethyl-L-lysine4 (pH not specified in the publication, temperature not specified in the publication); Homo sapiens [Petronikolou 2020]
- 0.405 mM-1 s-1 for [histone H3 N-terminal 18mer mutant K14ac/K18ac] N6,N6,N6-trimethyl-L-lysine4 (pH not specified in the publication, temperature not specified in the publication); Homo sapiens [Petronikolou 2020]
- 0.43 mM-1 s-1 for [acetylated histone H3 21mer]-N6,N6-dimethyl-L-lysine4 (in the presence of 0.038 mM unmodified histone H3 10mer peptide, at pH 7.5 and 25°C); Homo sapiens [Longbotham 2019]
- 0.452 mM-1 s-1 for [histone H3 N-terminal 21mer mutant R2A] N6,N6,N6-trimethyl-L-lysine4 (pH not specified in the publication, temperature not specified in the publication); Homo sapiens [Petronikolou 2020]
- 0.49 mM-1 s-1 for [acetylated histone H3 21mer]-N6,N6,N6-trimethyl-L-lysine4 (in the absence of unmodified histone H3 10mer peptide, at pH 7.5 and 25°C); Homo sapiens [Longbotham 2019]
- 0.773 mM-1 s-1 for [histone H3 N-terminal 21mer mutant T6A] N6,N6,N6-trimethyl-L-lysine4 (pH not specified in the publication, temperature not specified in the publication); Homo sapiens [Petronikolou 2020]
- 0.981 mM-1 s-1 for [histone H3 N-terminal 21mer mutant R8A] N6,N6,N6-trimethyl-L-lysine4 (pH not specified in the publication, temperature not specified in the publication); Homo sapiens [Petronikolou 2020]
- 1.249 mM-1 s-1 for [histone H3 N-terminal 18mer] N6,N6,N6-trimethyl-L-lysine4 (pH not specified in the publication, temperature not specified in the publication); Homo sapiens [Petronikolou 2020]
- 1.259 mM-1 s-1 for [histone H3 N-terminal 21mer mutant T6V] N6,N6,N6-trimethyl-L-lysine4 (pH not specified in the publication, temperature not specified in the publication); Homo sapiens [Petronikolou 2020]
- 2.43 mM-1 s-1 for [acetylated histone H3 21mer]-N6,N6,N6-trimethyl-L-lysine4 (in the presence of 0.038 mM unmodified histone H3 10mer peptide, at pH 7.5 and 25°C); Homo sapiens [Longbotham 2019]
- 2.791 mM-1 s-1 for [histone H3 N-terminal 21mer mutant K9A] N6,N6,N6-trimethyl-L-lysine4 (pH not specified in the publication, temperature not specified in the publication); Homo sapiens [Petronikolou 2020]
- 4.126 mM-1 s-1 for [histone H3 N-terminal 21mer] N6,N6,N6-trimethyl-L-lysine4 (pH not specified in the publication, temperature not specified in the publication); Homo sapiens [Petronikolou 2020]
- 4.756 mM-1 s-1 for [histone H3 N-terminal 21mer mutant T6S] N6,N6,N6-trimethyl-L-lysine4 (pH not specified in the publication, temperature not specified in the publication); Homo sapiens [Petronikolou 2020]
- 6.232 mM-1 s-1 for [histone H3 N-terminal 21mer mutant T3A] N6,N6,N6-trimethyl-L-lysine4 (pH not specified in the publication, temperature not specified in the publication); Homo sapiens [Petronikolou 2020]

Function:
- KDM1/LSD1-mediated H3K4me2 demethylation and epigenetic regulation model. Model for demethylase regulation by expression, interacting proteins and local chromatin environment; Drosophila melanogaster, Caenorhabditis elegans [Lan 2008]
- active mark H3K4me3 disappear upon gamma-secretase inhibitor N-[N-(3,5-difluorophenylacetyl-L-alanyl)]-S-phenylglycine t-butyl ester treatment at the RBP-J-binding site of the genes Deltex-1, Hes-1, and CD25 enhancer, as well as at the promoter of preTa. The Notch target genes are down-regulated. After removal of GSI, the peak of H3K4me3 at the RBP-J-binding site reappears. H3K4 trimethylation at Notch target gene Deltex-1 is dynamic only at the RBP-J-binding sites; Mus musculus [Liefke 2010]
- enzyme KDM5A uses distinct domains to associate with the SIN3B and NuRD complexes; Homo sapiens [Nishibuchi 2014]
- enzyme KDM5B contains multiple conserved chromatin-associated domains, including three PHD fingers. The first and third, but not the second, PHD finger of KDM5B possess histone binding activities. The PHD1 finger is highly specific for unmodified histone H3 (H3K4me0), whereas the PHD3 finger shows preference for the trimethylated histone mark H3K4me3, but also binds H3K4me0. Mechanism of H3K4me0 recognition by PHD1, the H3K4me0 binding mode is conserved overview. KDM5B inhibits the migration and invasion abilities of MDA-MB 231 breast cancer cells, and binding of the PHD1 finger to H3K4me0 is required to suppress cell migration; Homo sapiens [Klein 2014]
- five solvent-exposed regions in c-JMJ703 structure, including P195-K199, S224-R261, R288-S295, T329-Y349, and Q363-V377. Three key residues, H394, E396, and H482, are perfectly conserved in JMJD2 proteins. They chelated Fe(II) in them active site through their hydrophilic side chains. The methyl group binding pocket of JmjC domain is unique among methylated peptide binding proteins due to the polar rather than hydrophobic environment; Oryza sativa [Chen 2013]
- minimal requirements for enzymatic activity of the KDM5 family is the linked JmjNJmjC domain coupled with the immediate C-terminal helical zinc-binding domain; Homo sapiens [Horton 2016]
- minimal requirements for enzymatic activity of the KDM5 family is the linked JmjNJmjC domain coupled with the immediate C-terminal helical zinc-binding domain, hypothetical modeling of the N-terminal half of KDM5, overview; Homo sapiens [Horton 2016]
- overexpression of CG3654 shows no significant effect on the levels of H3K4me3, H3K9me3, H3K27me3, H3K36me3 and H4K20me3; Drosophila melanogaster [Lloret-Llinares 2008b]
- stable overexpression of N-terminally HA-tagged Fbxl10 in murine embryonic fibroblasts leads to an increase in cell and nuclear size and changes the transcriptome, but with no effect on proliferation, mitosis, and apoptosis or global histone marks, quantitative real-time PCR expression analysis; Mus musculus [Janzer 2012]
- evolution (5 isozymes of enzyme Jarid/KDM5 (Jarid1A-D and Jarid2) in Caenorhabditis elegans, overview); Caenorhabditis elegans [Lan 2008]
- evolution (5 isozymes of enzyme Jarid/KDM5 (Jarid1A-D and Jarid2) in Drosophila melanogaster, overview); Drosophila melanogaster [Lan 2008]
- evolution (Fbxl10 (Jhdm1b/Kdm2b) is a conserved and ubiquitously expressed member of the JHDM (JmjC domain-containing histone demethylase) family); Mus musculus [Janzer 2012]
- evolution (JMJ703 is the homolog of the Arabidopsis thaliana H3K4 demethylase JMJ14, which is involved in flowering time regulation and gene silencing); Oryza sativa Japonica Group [Cui 2013]
- evolution (Jhd2 belongs to an expansive protein family distinguished by the presence of a JmjC domain. The JmjC domain, initially identified in the C-terminal region of the mouse Jumonji protein, mediates the demethylation of histone lysine residues); Saccharomyces cerevisiae [Soloveychik 2016]
- evolution (Jhd2 is an evolutionarily conserved JARID1 family H3 Lys4 demethylase and a Jumonji C (JmjC) domain-containing histone demethylase (JHDM). Jhd2/Kdm5 is an evolutionarily conserved JARID1 family protein that has demethylase activity toward H3K4me3 in vitro or in vivo); Saccharomyces cerevisiae [Ryu 2014]
- evolution (KDM5C is a member of the evolutionarily conserved KDM5 family of four proteins, KDM5A/B/C and D. KDM5A/C/D demethylate tri- and di-methylated forms of H3K4, whereas KDM5B is capable of demethylating all three forms (tri-, di-, and mono) of H3K4 methylation); Homo sapiens [Grafodatskaya 2013]
- evolution (RBR-2 is the sole homolog of the KDM5 family of H3K4me3/2 demethylases in Caenorhabditis elegans); Caenorhabditis elegans [Mariani 2016]
- evolution (the SE14 enzyme is Jumonji C (JmjC) domain-containing protein, overview); Oryza sativa Japonica Group [Yokoo 2014]
- evolution (the enzyme belongs to the JARID family. JARID proteins contain, in addition to the JmjN and JmjC domains, ARID and C5HC2-zinc finger domains, which mediate DNA binding. JARID proteins are, in turn, divided into two subgroups according to the presence, JARID1, or not, JARID2, of chromatin-binding PHD domains. CG3654 is the structural homologue of mammalian JARID2, as it does not contain any chromatin-binding domains. In this case, however, identity is lower (15%) and, in addition, CG3654 is missing the C5HC2-zinc finger domain present in mammalian JARID2); Drosophila melanogaster [Lloret-Llinares 2008b]
- evolution (the enzyme belongs to the superfamily of flavin adenine dinucleotide (FAD)-dependent amine oxidases); Homo sapiens [El Mansouri 2014]
- evolution (the enzyme blongs to the KDM5/JARID1 subfamily of histone H3 lysine 4 demethylases of the Fe(II)- and 2-oxoglutarate-dependent demethylases family. The KDM5 family is unique among the Jumonji domain-containing histone demethylases in that there is an atypical insertion of a DNA-binding ARID domain and a histone-binding PHD domain into the Jumonji domain, which separates the catalytic domain into two fragments (JmjN and JmjC)); Homo sapiens [Horton 2016]
- evolution (the enzyme is a member of the KDM5 protein family); Caenorhabditis elegans, Homo sapiens [Nishibuchi 2014]
- malfunction (423 genes are upregulated and 333 genes are downregulated in KDM5B knockdown MDA-MB 231 cells, downregulated genes in KDM5B knockdown cells do not cluster. The expression of the KDM5B-dependent genes is validated by quantitative real-time PCR. The PHD1 finger mutants may act as dominant-negative mutants, altering the dynamics and interactions of endogenous KDM5B. In contrast, the W1502A mutant of PHD3 that is defective in H3K4me3 binding shows an inhibitory effect oncell migration similar to the effect of the wild-type protein); Homo sapiens [Klein 2014]
- malfunction (H3K4me3 is an important epigenetic landmark for active transcription, failure to erase this mark can result in aberrant transcription of rDNA repeats and failure to form a single compact nucleolus); Drosophila melanogaster [Kavi 2009]
- malfunction (Kdm5a-/- mice are highly susceptible to Listeria monocytogenes infection. During natural killer (NK) cell activation, loss of Kdm5a profoundly impairs phosphorylation and nuclear localization of STAT4, along with increased expression of suppressor of cytokine signaling 1 (SOCS1). Kdm5a-/- NK cells are hyporesponsive to inflammatory stimulus in vitro. Loss of Kdm5a profoundly impairs interleukin-12-induced phosphorylation and nuclear localization of STAT4); Mus musculus [Zhao 2016]
- malfunction (Ndy1 knockdown by siRNA enhances sensitivity to oxidative stress, downregulation of Ndy1 activates the phosphorylation of AMPK, JNK, and p38MAPK and the cleavage of caspase-3 both before and after treatment with H2O2, Ndy1 overexpression protects cells against oxidative stress, overexpression of Ndy1 inhibits the phosphorylation of AMPK, JNK, and p38MAPK and the cleavage of caspase-3 both before and after treatment with H2O2. Knocking down Ndy1 sensitizes the cells to H2O2-induced oxidative stress. Genes Nqo1 and Prdx4 are direct Ndy1 targets. First, Ndy1 but not its DELTACXXC mutant binds specific regions in the promoters of both genes. Second, whereas Ndy1 upregulates their expression, the DELTACXXC mutant does not, suggesting that binding to the promoter region is necessary for their induction); Mus musculus [Polytarchou 2008]
- malfunction (Se14-deficient mutant line HS112 is an early flowering time mutant. The expressions of RFT1, a floral initiator known as a florigen-like gene, and Ehd1, a flowering time activator, are upregulated in Se14-deficient mutant line HS112, whereas this upregulation is not observed in the original variety of Gimbozu. The trimethylated H3K4 in the promoter region of the RFT1 chromatin is significantly increased in mutant line HS112); Oryza sativa Japonica Group [Yokoo 2014]
- malfunction (analysis of demethylase developmental expression patterns and mutant/knockdown phenotypes, overview); Caenorhabditis elegans [Lan 2008]
- malfunction (analysis of demethylase developmental expression patterns and mutant/knockdown phenotypes, overview. Jarid1/Lid mutation leads to derepression of a large number of genes, consistent with its predicted repressor role. The fly Myc homologue is found to interact with the JmjC domain of KDM5/Lid/Jarid1 and this interaction abrogates the demethylase activity of KDM5/Lid); Drosophila melanogaster [Lan 2008]
- malfunction (both pharmacological inhibition of LSD1 and small interfering RNA (siRNA) knockdown prevents interleukin 1beta-induced H3K9 demethylation at the mPGES-1 promoter as well as concomitant mPGES-1 protein expression. The level of LSD1 expression is elevated in osteoarthritis cartilage); Homo sapiens [El Mansouri 2014]
- malfunction (changes in RENT component recruitment at NTS regions due to loss of H3 methylases or demethylases. JHD2-deficient cells contain the mostly hypercondensed rDNA mislocalized away from the nuclear periphery); Saccharomyces cerevisiae [Ryu 2014]
- malfunction (enzyme depletion impairs the estrogen-induced G1/S transition of the cell cycle in vitro and inhibits breast tumorigenesis in vivo); Homo sapiens [Shi 2011]
- malfunction (enzyme depletion results in a widespread redistribution and disorganization of nucleosomes in a sequence-dependent manner); Mus musculus [Kurup 2019]
- malfunction (internal deletion of the ARID and PHD1 domains has a negligible effect on in vitro enzymatic kinetics of the KDM5 family of enzymes); Homo sapiens [Horton 2016]
- malfunction (loss of the enzyme reduces cell division rate of the stem and the size of plant stature); Oryza sativa [Chen 2013]
- malfunction (multiple myeloma MM1S cells treated with inhibitor 2-(((2-((2-(dimethylamino)ethyl)(ethyl)amino)-2-oxoethyl)amino)methyl)isonicotinamide show increased global H3K4 methylation at transcriptional start sites and impaired proliferation. Inhibitor 2-(((2-((2-(dimethylamino)ethyl)(ethyl)amino)-2-oxoethyl)amino)methyl)isonicotinamide increases H3K4me3 levels in HeLa cells); Homo sapiens [Tumber 2017]
- malfunction (multiple myeloma MM1S cells treated with inhibitor KDOAM-25 show increased global H3K4 methylation at transcriptional start sites and impaired proliferation. Inhibitor KDOAM-25 increases H3K4me3 levels in HeLa cells); Homo sapiens [Tumber 2017]
- malfunction (multiple myeloma MM1S cells treated with inhibitor KDOAM-25 show increased global H3K4 methylation at transcriptional start sites and impaired proliferation. Inhibitor KDOAM-25 increases H3K4me3 levels in HeLa cells. Increased KDM5B expression is associated with shorter survival in myeloma patients and ex vivo inhibition with KDOAM-25 results in cell-cycle arrest); Homo sapiens [Tumber 2017]
- malfunction (mutant jhd2DELTA causes only limited gene expression defects in fermenting cells. Mutnat jhd2DELTA causes increased accumulation of the ETC components Cox2 and Sdh3, but not of the mitochondrial membrane proteins Por1 and Tim23. SDH3 mRNA is almost 2fold upregulated in jhd2DELTA); Saccharomyces cerevisiae [Soloveychik 2016]
- malfunction (mutations in the X-linked KDM5C gene, encoding a histone H3 lysine 4 demethylase, lading to significant loss of DNA methylation in blood of males with intellectual disability, especially loss of DNA methylation at the promoters of the three top candidate genes FBXL5, SCMH1, CACYBP. Mutant clinical features most consistently reported in males with mutations include mild to severe intellectual disability, epilepsy, short stature, hyperreflexia, aggressive behavior and microcephaly, phenotypes, overview. Significant loss of DNA methylation at specific genomic loci in blood samples of male patients carrying KDM5C mutations, suggesting these genes are epigenetic targets of KDM5C); Homo sapiens [Grafodatskaya 2013]
- malfunction (overexpression of JMJ703-YFP-HA reduces the levels of H3K4me3/2/1 in vivo. JMJ703 loss-of-function mutant displays pleiotropic phenotypes. Impaired JMJ703 activity leads to elevated levels of H3K4me3, the misregulation of numerous endogenous genes, and the transpositional reactivation of two families of non-LTR retrotransposons. But loss of JMJ703 does not affect transposable elements (such as Tos17) previously found to be silenced by other epigenetic pathways. Overexpression of JMJ703-YFP-HA reduces the levels of H3K4me3/2/1 in vivo. Karma, a non-LTR LINE-type retrotransposon (LOC_Os11g44750, in a chromosome niche depleted in H3K4me3), shows upregulated gene expression and significantly increased association with H3K4me3 in jmj703. In T-DNA insertion disruption mutants of JMJ703, four of the validated target genes show the decreased CpG methylation at their 5' regions with the increased H3K4me3 in the mutant compared to wild-type); Oryza sativa Japonica Group [Cui 2013]

References:
[Spedaletti 2008a] Spedaletti, V.; Polticelli, F.; Capodaglio, V.; Schinina, M.E.; Stano, P.; Federico, R.; Tavladoraki, P. Characterization of a lysine-specific histone demethylase from Arabidopsis thaliana (2008), Biochemistry, 47, 4936-4947.
[Kavi 2009] Kavi, H.H.; Birchler, J.A. Drosophila KDM2 is a H3K4me3 demethylase regulating nucleolar organization (2009), BMC Res. Notes, 2, 217.
[Lee 2008] Lee, J.; Thompson, J.; Botuyan, M.; Mer, G. Distinct binding modes specify the recognition of methylated histones H3K4 and H4K20 by JMJD2A-tudor (2008), Nat. Struct. Mol. Biol., 15, 109-111.
[Liefke 2010] Liefke, R.; Oswald, F.; Alvarado, C.; Ferres-Marco, D.; Mittler, G.; Rodriguez, P.; Dominguez, M.; Borggrefe, T. Histone demethylase KDM5A is an integral part of the core Notch-RBP-J repressor complex (2010), Genes Dev., 24, 590-601.
[Grafodatskaya 2013] Grafodatskaya, D.; Chung, B.H.; Butcher, D.T.; Turinsky, A.L.; Goodman, S.J.; Choufani, S.; Chen, Y.A.; Lou, Y.; Zhao, C.; Rajendram, R.; Abidi, F.E.; Skinner, C.; Stavropoulos, J.; Bondy, C.A.; Hamilton, J.; Wodak, S.; Scherer, S.W.; Schwartz, C.E.; Weksberg, R. Multilocus loss of DNA methylation in individuals with mutations in the histone H3 lysine 4 demethylase KDM5C (2013), BMC Med. Genomics, 6, 0000.
[Janzer 2012] Janzer, A.; Stamm, K.; Becker, A.; Zimmer, A.; Buettner, R.; Kirfel, J. The H3K4me3 histone demethylase Fbxl10 is a regulator of chemokine expression, cellular morphology, and the metabolome of fibroblasts (2012), J. Biol. Chem., 287, 30984-30992.
[Chen 2013] Chen, Q.; Chen, X.; Wang, Q.; Zhang, F.; Lou, Z.; Zhang, Q.; Zhou, D.X. Structural basis of a histone H3 lysine 4 demethylase required for stem elongation in rice (2013), PLoS Genet., 9, e1003239.
[El Mansouri 2014] El Mansouri, F.; Nebbaki, S.; Kapoor, M.; Afif, H.; Martel-Pelletier, J.; Pelletier, J.; Benderdour, M.; Fahmi, H. Lysine-specific demethylase 1-mediated demethylation of histone H3 lysine 9 contributes to interleukin 1beta-induced microsomal prostaglandin E synthase 1 expression in human osteoarthritic chondrocytes (2014), Arthritis Res. Ther., 16, R113 .
[Ryu 2014] Ryu, H.; Ahn, S. Yeast histone H3 lysine 4 demethylase Jhd2 regulates mitotic ribosomal DNA condensation (2014), BMC Biol., 12, 75 .
[Tumber 2017] Tumber, A.; Nuzzi, A.; Hookway, E.S.; Hatch, S.B.; Velupillai, S.; Johansson, C.; Kawamura, A.; Savitsky, P.; Yapp, C.; Szykowska, A.; Wu, N.; Bountra, C.; Strain-Damerell, C.; Burgess-Brown, N.A.; Ruda, G.F.; Fedorov, O.; Munro, S.; England, K.S.; Nowak, R.P.; Schofield, C.J.; La Thangue, N.B.; Pawlyn, C. Potent and selective KDM5 inhibitor stops cellular demethylation of H3K4me3 at transcription start sites and proliferation of MM1S myeloma cells (2017), Cell Chem. Biol., 24, 371-380 .
[Zhao 2016] Zhao, D.; Zhang, Q.; Liu, Y.; Li, X.; Zhao, K.; Ding, Y.; Li, Z.; Shen, Q.; Wang, C.; Li, N.; Cao, X. H3K4me3 demethylase Kdm5a is required for NK cell activation by associating with p50 to suppress SOCS1 (2016), Cell Rep., 15, 288-299 .
[Klein 2014] Klein, B.J.; Piao, L.; Xi, Y.; Rincon-Arano, H.; Rothbart, S.B.; Peng, D.; Wen, H.; Larson, C.; Zhang, X.; Zheng, X.; Cortazar, M.A.; Pena, P.V.; Mangan, A.; Bentley, D.L.; Strahl, B.D.; Groudine, M.; Li, W.; Shi, X.; Kutateladze, T.G. The histone-H3K4-specific demethylase KDM5B binds to its substrate and product through distinct PHD fingers (2014), Cell Rep., 6, 325-335 .
[Mariani 2016] Mariani, L.; Lussi, Y.C.; Vandamme, J.; Riveiro, A.; Salcini, A.E. The H3K4me3/2 histone demethylase RBR-2 controls axon guidance by repressing the actin-remodeling gene wsp-1 (2016), Development, 143, 851-863 .
[Nishibuchi 2014] Nishibuchi, G.; Shibata, Y.; Hayakawa, T.; Hayakawa, N.; Ohtani, Y.; Sinmyozu, K.; Tagami, H.; Nakayama, J. Physical and functional interactions between the histone H3K4 demethylase KDM5A and the nucleosome remodeling and deacetylase (NuRD) complex (2014), J. Biol. Chem., 289, 28956-28970 .
[Horton 2016] Horton, J.R.; Engstrom, A.; Zoeller, E.L.; Liu, X.; Shanks, J.R.; Zhang, X.; Johns, M.A.; Vertino, P.M.; Fu, H.; Cheng, X. Characterization of a linked Jumonji domain of the KDM5/JARID1 family of histone H3 lysine 4 demethylases (2016), J. Biol. Chem., 291, 2631-2646 .
[Bavetsias 2016] Bavetsias, V.; Lanigan, R.M.; Ruda, G.F.; Atrash, B.; McLaughlin, M.G.; Tumber, A.; Mok, N.Y.; Le Bihan, Y.V.; Dempster, S.; Boxall, K.J.; Jeganathan, F.; Hatch, S.B.; Savitsky, P.; Velupillai, S.; Krojer, T.; England, K.S.; Sejberg, J.; Thai, C.; Donovan, A.; Pal, A.; Scozzafava, G.; Bennett, J.M.; Kawamu, A. 8-Substituted pyrido[3,4-d]pyrimidin-4(3H)-one derivatives as potent, cell permeable, KDM4 (JMJD2) and KDM5 (JARID1) histone lysine demethylase inhibitors (2016), J. Med. Chem., 59, 1388-1409 .
[Yokoo 2014] Yokoo, T.; Saito, H.; Yoshitake, Y.; Xu, Q.; Asami, T.; Tsukiyama, T.; Teraishi, M.; Okumoto, Y.; Tanisaka, T. Se14, encoding a JmjC domain-containing protein, plays key roles in long-day suppression of rice flowering through the demethylation of H3K4me3 of RFT1 (2014), PLoS ONE, 9, e96064 .
[Soloveychik 2016] Soloveychik, M.; Xu, M.; Zaslaver, O.; Lee, K.; Narula, A.; Jiang, R.; Rosebrock, A.P.; Caudy, A.A.; Meneghini, M.D. Mitochondrial control through nutritionally regulated global histone H3 lysine-4 demethylation (2016), Sci. Rep., 6, 37942 .
[Lan 2008] Lan, F.; Nottke, A.C.; Shi, Y. Mechanisms involved in the regulation of histone lysine demethylases (2008), Curr. Opin. Cell Biol., 20, 316-325 .
[Polytarchou 2008] Polytarchou, C.; Pfau, R.; Hatziapostolou, M.; Tsichlis, P. The JmjC domain histone demethylase Ndy1 regulates redox homeostasis and protects cells from oxidative stress (2008), Mol. Cell. Biol., 28, 7451-7464 .
[Lloret-Llinares 2008b] Lloret-Llinares, M.; Carre, C.; Vaquero, A.; de Olano, N.; Azorin, F. Characterization of Drosophila melanogaster JmjC+N histone demethylases (2008), Nucleic Acids Res., 36, 2852-2863 .
[Cui 2013] Cui, X.; Jin, P.; Cui, X.; Gu, L.; Lu, Z.; Xue, Y.; Wei, L.; Qi, J.; Song, X.; Luo, M.; An, G.; Cao, X. Control of transposon activity by a histone H3K4 demethylase in rice (2013), Proc. Natl. Acad. Sci. USA, 110, 1953-1958 .
[Spedaletti 2008b] Spedaletti, V.; Polticelli, F.; Capodaglio, V.; Schinina, M.E.; Stano, P.; Federico, R.; Tavladoraki, P. Characterization of a lysine-specific histone demethylase from Arabidopsis thaliana (2008), Biochemistry, 47, 4936-4947 .
[Kurup 2019] Kurup, J.; Campeanu, I.; Kidder, B. Contribution of H3K4 demethylase KDM5B to nucleosome organization in embryonic stem cells revealed by micrococcal nuclease sequencing (2019), Epigenetics Chromatin, 12, 20 .
[Horton 2018] Horton, J.R.; Woodcock, C.B.; Chen, Q.; Liu, X.; Zhang, X.; Shanks, J.; Rai, G.; Mott, B.T.; Jansen, D.J.; Kales, S.C.; Henderson, M.J.; Cyr, M.; Pohida, K.; Hu, X.; Shah, P.; Xu, X.; Jadhav, A.; Maloney, D.J.; Hall, M.D.; Simeonov, A.; Fu, H.; Vertino, P.M.; Cheng, X. Structure-based engineering of irreversible inhibitors against histone lysine demethylase KDM5A (2018), J. Med. Chem., 61, 10588-10601 .
[Longbotham 2019] Longbotham, J.; Chio, C.; Dharmarajan, V.; Trnka, M.; Torres, I.; Goswami, D.; Ruiz, K.; Burlingame, A.; Griffin, P.; Fujimori, D. Histone H3 binding to the PHD1 domain of histone demethylase KDM5A enables active site remodeling (2019), Nat. Commun., 10, 94 .
[Shi 2011] Shi, L.; Sun, L.; Li, Q.; Liang, J.; Yu, W.; Yi, X.; Yang, X.; Li, Y.; Han, X.; Zhang, Y.; Xuan, C.; Yao, Z.; Shang, Y. Histone demethylase JMJD2B coordinates H3K4/H3K9 methylation and promotes hormonally responsive breast carcinogenesis (2011), Proc. Natl. Acad. Sci. USA, 108, 7541-7546 .
[Petronikolou 2020] Petronikolou, N.; Longbotham, J.E.; Fujimori, D.G. Extended recognition of the histone H3 tail by histone demethylase KDM5A (2020), Biochemistry, 59, 647-651 .
[Zhao 2020] Zhao, B.; Liang, Q.; Ren, H.; Zhang, X.; Wu, Y.; Zhang, K.; Ma, L.; Zheng, Y.; Liu, H. Discovery of pyrazole derivatives as cellular active inhibitors of histone lysine specific demethylase 5B (KDM5B/JARID1B) (2020), Eur. J. Med. Chem., 192, 112161 .
[Pippa 2019] Pippa, S.; Mannironi, C.; Licursi, V.; Bombardi, L.; Colotti, G.; Cundari, E.; Mollica, A.; Coluccia, A.; Naccarato, V.; La Regina, G.; Silvestri, R.; Negri, R. Small molecule inhibitors of KDM5 histone demethylases increase the radiosensitivity of breast cancer cells overexpressing JARID1B (2019), Molecules, 24, 1739 .